Curated chemical-gene interactions, Comparative Toxicogenomics Database
Organism: Danio rerio

Effects on cell and tissue processes:
- [the compound affects larval behavior] which affects chemosensory behavior (PMID 29094189)
- the compound affects larval behavior (PMID 29094189)
- [the compound affects larval behavior] which affects optomotor response (PMID 29094189)

Compound: 2-methylanthracene (MeSH C051247)
